EC 2.7.1.51: L-fuculokinase

Reaction catalysed:
- L-fuculose + ATP = L-fuculose 1-phosphate + ADP + H(+)
Class: Transferases (EC 2.-.-.-) > Transferring phosphorus-containing groups (EC 2.7.-.-) > Phosphotransferases with an alcohol group as acceptor (EC 2.7.1.-)
Rhea reactions: L-fuculose + ATP = L-fuculose 1-phosphate + ADP + H(+) (RHEA:12376)
Cofactors recorded on its proteins: Mg(2+) (5)
Pathways recorded on its proteins:
- Carbohydrate degradation; L-fucose degradation; L-lactaldehyde and glycerone phosphate from L-fucose (5)

Swiss-Prot proteins (5 in 5 organisms):
- Escherichia coli (strain K12): fucK (P11553)
- Escherichia coli O157:H7: fucK (Q8X6R3)
- Haemophilus influenzae (strain ATCC 51907 / DSM 11121 / KW20 / Rd): fucK (P44399)
- Salmonella typhi: fucK (Q8Z428)
- Salmonella typhimurium (strain LT2 / SGSC1412 / ATCC 700720): fucK (Q8ZMC5)
